Oxalic Acid
Homo sapiens, Comparative Toxicogenomics Database, MeSH D019815

Oxalic Acid results in increased expression of mRNA:
- BAX, CASP3, CD44, CYP2C9, HDAC1, HDAC2, HDAC3, HDAC8 (PMID 37414240)
- CCL2, CYBA, NCF1, SPP1 (PMID 24145091)

Oxalic Acid results in increased expression of protein:
- TGFB1, TGFBR1 (PMID 24145091)

Oxalic Acid results in decreased expression of mRNA:
- BCL2 (PMID 37414240)

Oxalic Acid results in decreased activity of protein:
- CAT (PMID 24145091)

Interactions in context:
- [Butyric Acid co-treated with Sulfaphenazole] inhibits the reaction [Oxalic Acid results in increased expression of BAX mRNA] (PMID 37414240)
- Sulfaphenazole inhibits the reaction [Oxalic Acid results in increased expression of BAX mRNA] (PMID 37414240)
- [Butyric Acid co-treated with Sulfaphenazole] inhibits the reaction [Oxalic Acid results in decreased expression of BCL2 mRNA] (PMID 37414240)
- Sulfaphenazole inhibits the reaction [Oxalic Acid results in decreased expression of BCL2 mRNA] (PMID 37414240)
- [Butyric Acid co-treated with Sulfaphenazole] inhibits the reaction [Oxalic Acid results in increased expression of CASP3 mRNA] (PMID 37414240)
- Sulfaphenazole inhibits the reaction [Oxalic Acid results in increased expression of CASP3 mRNA] (PMID 37414240)
- [Butyric Acid co-treated with Sulfaphenazole] inhibits the reaction [Oxalic Acid results in increased expression of CCL2 mRNA] (PMID 37414240)
- Resveratrol inhibits the reaction [Oxalic Acid results in increased expression of CCL2 mRNA] (PMID 24145091)
- Sulfaphenazole inhibits the reaction [Oxalic Acid results in increased expression of CCL2 mRNA] (PMID 37414240)
- [Butyric Acid co-treated with Sulfaphenazole] inhibits the reaction [Oxalic Acid results in increased expression of CD44 mRNA] (PMID 37414240)
- Sulfaphenazole inhibits the reaction [Oxalic Acid results in increased expression of CD44 mRNA] (PMID 37414240)
- Resveratrol inhibits the reaction [Oxalic Acid results in increased expression of CYBA mRNA] (PMID 24145091)
- [Butyric Acid co-treated with Sulfaphenazole] inhibits the reaction [Oxalic Acid results in increased expression of CYP2C9 mRNA] (PMID 37414240)
- Butyric Acid inhibits the reaction [Oxalic Acid results in increased expression of CYP2C9 mRNA] (PMID 37414240)
- Sulfaphenazole inhibits the reaction [Oxalic Acid results in increased expression of CYP2C9 mRNA] (PMID 37414240)
- Butyric Acid inhibits the reaction [Oxalic Acid results in increased expression of HDAC1 mRNA] (PMID 37414240)
- Butyric Acid inhibits the reaction [Oxalic Acid results in increased expression of HDAC2 mRNA] (PMID 37414240)
- Butyric Acid inhibits the reaction [Oxalic Acid results in increased expression of HDAC3 mRNA] (PMID 37414240)
- Butyric Acid inhibits the reaction [Oxalic Acid results in increased expression of HDAC8 mRNA] (PMID 37414240)
- Resveratrol inhibits the reaction [Oxalic Acid results in increased expression of NCF1 mRNA] (PMID 24145091)
- [Butyric Acid co-treated with Sulfaphenazole] inhibits the reaction [Oxalic Acid results in increased expression of SPP1 mRNA] (PMID 37414240)
- Resveratrol inhibits the reaction [Oxalic Acid results in increased expression of SPP1 mRNA] (PMID 24145091)
- Sulfaphenazole inhibits the reaction [Oxalic Acid results in increased expression of SPP1 mRNA] (PMID 37414240)
- Resveratrol inhibits the reaction [Oxalic Acid results in increased expression of TGFB1 protein] (PMID 24145091)
- Resveratrol inhibits the reaction [Oxalic Acid results in increased expression of TGFBR1 protein] (PMID 24145091)
- Resveratrol inhibits the reaction [Oxalic Acid results in increased expression of TGFBR2 protein] (PMID 24145091)

Effects on cell and tissue processes:
- [Oxalic Acid results in increased apoptotic process] which results in increased apoptotic body, in Kidney, Cell Line (PMID 37414240)
- [Butyric Acid co-treated with Sulfaphenazole] inhibits the reaction [Oxalic Acid results in increased apoptotic process], in Kidney, Cell Line (PMID 37414240)
- Butyric Acid inhibits the reaction [Oxalic Acid results in increased apoptotic process], in Kidney, Cell Line (PMID 37414240)
- Oxalic Acid results in increased apoptotic process, in Kidney, Cell Line (PMID 37414240)
- Sulfaphenazole inhibits the reaction [Oxalic Acid results in increased apoptotic process], in Kidney, Cell Line (PMID 37414240)
- Butyric Acid inhibits the reaction [Oxalic Acid results in decreased cellular metabolic process], in Kidney, Cell Line (PMID 37414240)
- Oxalic Acid results in decreased cellular metabolic process, in Kidney, Cell Line (PMID 37414240)
- [Sulfaphenazole co-treated with Butyric Acid] inhibits the reaction [Oxalic Acid results in decreased cellular metabolic process], in Kidney, Cell Line (PMID 37414240)
- Sulfaphenazole inhibits the reaction [Oxalic Acid results in decreased cellular metabolic process], in Kidney, Cell Line (PMID 37414240)
- [Butyric Acid co-treated with Sulfaphenazole] inhibits the reaction [[Oxalic Acid results in increased detection of oxidative stress] which results in increased abundance of Malondialdehyde], in Kidney, Cell Line (PMID 37414240)
- Oxalic Acid results in increased detection of oxidative stress, in Kidney, Cell Line (PMID 37414240)
- [Oxalic Acid results in increased detection of oxidative stress] which results in increased abundance of Malondialdehyde, in Kidney, Cell Line (PMID 37414240)
- Sulfaphenazole inhibits the reaction [[Oxalic Acid results in increased detection of oxidative stress] which results in increased abundance of Malondialdehyde], in Kidney, Cell Line (PMID 37414240)
- [Butyric Acid co-treated with Sulfaphenazole] inhibits the reaction [Oxalic Acid results in decreased glutathione peroxidase activity], in Kidney, Cell Line (PMID 37414240)
- Oxalic Acid results in decreased glutathione peroxidase activity, in Kidney, Cell Line (PMID 37414240)
- Sulfaphenazole inhibits the reaction [Oxalic Acid results in decreased glutathione peroxidase activity], in Kidney, Cell Line (PMID 37414240)
- Oxalic Acid affects negative regulation of catalase activity, in Kidney, Epithelial Cells, Cells, Cultured (PMID 24145091)
- Oxalic Acid affects negative regulation of glutathione peroxidase activity, in Kidney, Epithelial Cells, Cells, Cultured (PMID 24145091)
- Oxalic Acid affects negative regulation of superoxide dismutase activity, in Kidney, Epithelial Cells, Cells, Cultured (PMID 24145091)
- Oxalic Acid results in increased nuclear fragmentation involved in apoptotic nuclear change, in Kidney, Cell Line (PMID 37414240)
- Oxalic Acid affects positive regulation of cell migration, in Kidney, Epithelial Cells, Cells, Cultured (PMID 24145091)
- Resveratrol inhibits the reaction [Oxalic Acid affects positive regulation of cell migration], in Kidney, Epithelial Cells, Cells, Cultured (PMID 24145091)
- [Magnetite Nanoparticles co-treated with Oxalic Acid] results in increased positive regulation of cell population proliferation, in HEK293 Cells (PMID 26048074)
- Oxalic Acid affects positive regulation of reactive oxygen species metabolic process, in Kidney, Epithelial Cells, Cells, Cultured (PMID 24145091)
- Resveratrol inhibits the reaction [Oxalic Acid affects positive regulation of reactive oxygen species metabolic process], in Kidney, Epithelial Cells, Cells, Cultured (PMID 24145091)
- Oxalic Acid affects positive regulation of response to oxidative stress, in Kidney, Epithelial Cells, Cells, Cultured (PMID 24145091)
- Resveratrol inhibits the reaction [Oxalic Acid affects positive regulation of response to oxidative stress], in Kidney, Epithelial Cells, Cells, Cultured (PMID 24145091)
- Butyric Acid inhibits the reaction [[Oxalic Acid affects reactive oxygen species metabolic process] which results in increased abundance of Reactive Oxygen Species], in Kidney, Cell Line (PMID 37414240)
- Oxalic Acid affects reactive oxygen species metabolic process, in Kidney, Cell Line (PMID 37414240)
- [Oxalic Acid affects reactive oxygen species metabolic process] which results in increased abundance of Reactive Oxygen Species, in Kidney, Cell Line (PMID 37414240)
- [Butyric Acid co-treated with Sulfaphenazole] inhibits the reaction [Oxalic Acid results in decreased superoxide dismutase activity], in Kidney, Cell Line (PMID 37414240)
- Oxalic Acid results in decreased superoxide dismutase activity, in Kidney, Cell Line (PMID 37414240)
- Sulfaphenazole inhibits the reaction [Oxalic Acid results in decreased superoxide dismutase activity], in Kidney, Cell Line (PMID 37414240)
